# PsrA regulon

Organism: Vibrio harveyi ATCC BAA-1116
Source: RegPrecise 3
Regulator type: Transcription factor
Regulation mode: repressor
Size: 9 genes in 6 operons
Method: comparative genomics reconstruction; positions are relative to the first gene's start codon

Regulated operons:
Operon fadH
  Site: ATGTAAACGGCTGTTTGATC at -78 (score 4.9)
  fadH (VIBHAR_03043): 2,4-dienoyl-CoA reductase [NADPH] (EC 1.3.1.34)
Operon fadI-fadJ
  Site: ATTTAAACGCATGTTTGATA at -78 (score 5.7)
  fadI (VIBHAR_03121): 3-ketoacyl-CoA thiolase (EC 2.3.1.16) @ Acetyl-CoA acetyltransferase (EC 2.3.1.9)
  fadJ (VIBHAR_03120): Enoyl-CoA hydratase (EC 4.2.1.17) / Delta(3)-cis-delta(2)-trans-enoyl-CoA isomerase (EC 5.3.3.8) / 3-hydroxyacyl-CoA dehydrogenase (EC 1.1.1.35) / 3-hydroxybutyryl-CoA epimerase (EC 5.1.2.3)
Operon fadB-fadA
  Site: TGTTAAACACTTGTTTAAAA at -186 (score 5.5)
  fadB (VIBHAR_00460): Enoyl-CoA hydratase (EC 4.2.1.17) / Delta(3)-cis-delta(2)-trans-enoyl-CoA isomerase (EC 5.3.3.8) / 3-hydroxyacyl-CoA dehydrogenase (EC 1.1.1.35) / 3-hydroxybutyryl-CoA epimerase (EC 5.1.2.3)
  fadA (VIBHAR_00459): 3-ketoacyl-CoA thiolase (EC 2.3.1.16) @ Acetyl-CoA acetyltransferase (EC 2.3.1.9)
Operon mdh
  Sites: ATTCATACACTTGTTTAAAT at -348 (score 5.6); AATCAAACACTTGTTTGATA at -265 (score 5.6)
  mdh (VIBHAR_01041): Malate synthase (EC 2.3.3.9)
Operon psrA-fadE
  Site: TTTCAAACAGTTGTTTAATA at -32 (score 5.5)
  psrA (VIBHAR_02639): Predicted transcriptional regulator for fatty acid degradation PsrA, TetR family
  fadE (VIBHAR_02638): Acyl-CoA dehydrogenase, short-chain specific (EC 1.3.99.2)
Operon fadD
  Site: ATTTAAACAAGTGTTTGAGA at -112 (score 5.6)
  fadD (VIBHAR_01379): Long-chain-fatty-acid--CoA ligase (EC 6.2.1.3)

Biological process: Fatty acid degradation
Effector: Oleate
Regulator family: TetR
Regulator locus tag: VIBHAR_02639
Regulog: PsrA - Vibrionales
